EC 2.3.1.142: glycoprotein O-fatty-acyltransferase (BRENDA)
Reaction: palmitoyl-CoA + mucus glycoprotein = CoA + O-palmitoylglycoprotein
Class: Transferases > Acyltransferases > Transferring groups other than aminoacyl groups
Synonyms: acyltransferase, protein, CRTAase, GlnA1, LPCAT1, MTAase, Pat, PATI, protein acetyltransferase, protein fatty acyltransferase, ras palmitoyl acyltransferase, Ras PAT

Kasinathan, C.; Grzelinska, E.; Okazaki, K.; Slomiany, B.L.; Slomiany, A. Purification of protein fatty acyltransferase and determination of its distribution and topology (1990), J. Biol. Chem., 265, 5139-5144.
Organisms: Rattus norvegicus, Rattus norvegicus Sprague-Dawley
Protein: Sprague-Dawley [Rattus norvegicus, Rattus norvegicus Sprague-Dawley]
Natural substrates and products: palmitoyl-CoA + mucus glycoprotein -> CoA + O-palmitoylglycoprotein (involved in modification of membrane glycoproteins) [Rattus norvegicus, Rattus norvegicus Sprague-Dawley]
Substrates and products: palmitoyl-CoA + mucus glycoprotein -> CoA + O-palmitoylglycoprotein [Rattus norvegicus, Rattus norvegicus Sprague-Dawley]
Metals and ions: NaF (activation) [Rattus norvegicus]
Activators (+): dithiothreitol (activation) [Rattus norvegicus]; Triton X-100 (activation) [Rattus norvegicus]
Inhibitors (-): EDTA [Rattus norvegicus]; MgCl2 [Rattus norvegicus]; MnCl2 [Rattus norvegicus]
Specific activity: 0.000934 µmol/min/mg [Rattus norvegicus]
Localisation: microsome (rough microsomes, integral part of rough endoplasmic reticulum, exposed to cytoplasmic side) [Rattus norvegicus]
Source tissue: gastric mucosa [Rattus norvegicus]; heart [Rattus norvegicus]; kidney [Rattus norvegicus]; liver [Rattus norvegicus]; lung [Rattus norvegicus]; lymphoblast [Rattus norvegicus]; pancreas [Rattus norvegicus]; salivary gland [Rattus norvegicus]
Subunits: x * 65000 + x * 67000, SDS-PAGE [Rattus norvegicus]
Molecular weight: 65000 Da (x * 65000 + x * 67000, SDS-PAGE) [Rattus norvegicus]; 67000 Da (x * 65000 + x * 67000, SDS-PAGE) [Rattus norvegicus]; 243000 Da (native PAGE) [Rattus norvegicus]
Temperature optimum: 37 °C (assay at) [Rattus norvegicus]
Stability: glycerol, 25% v/v, stabilizes [Rattus norvegicus]; protease inhibitors stabilize [Rattus norvegicus]
Storage: -80°C, stable [Rattus norvegicus]
Purification: gastric mucosa, solubilized with Triton X-100, affinity chromatography [Rattus norvegicus]

Schmidt, M.F.G.; Burns, G.R. Solubilization of protein fatty acyltransferase from placental membranes and cell-free acyl transfer on to exogenous and endogenous acceptors (1989), Biochem. Soc. Trans., 17, 859-861.
Organisms: Homo sapiens
Natural substrates and products: palmitoyl-CoA + mucus glycoprotein -> CoA + O-palmitoylglycoprotein (involved in modification of membrane glycoproteins)
Activators (+): 2-mercaptoethanol (activation)
Inhibitors (-): EDTA (complete inactivation); octyl-beta-D-glucoside (at concentrations below its critical micellar concentration)
Localisation: microsome (integral membrane protein)
Source tissue: placenta
Stability: 2-mercaptoethanol, 2 mM, stabilizes during purification; dithiothreitol stabilizes during purification; SDS inactivates
Purification: solubilized with Triton X-100 or Nonidet P-40

Basar, T.; Havlicek, V.; Bezouskova, S.; Hackett, M.; Sebo, P. Acylation of lysine 983 is sufficient for toxin activity of Bordetella pertussis adenylate cyclase. Substitutions of alanine 140 modulate acylation site selectivity of the toxin acyltransferase CyaC (2001), J. Biol. Chem., 276, 348-354.
Organisms: Bordetella pertussis
Natural substrates and products: palmitoyl-CoA + adenylate cyclase toxin -> CoA + palmitoyladenylate cyclase toxin (palmitoylation activates adenylate cyclase toxin)
Substrates and products: palmitoyl-CoA + adenylate cyclase toxin -> CoA + palmitoyladenylate cyclase toxin (acyltransferase CyaC palmitoylates the conserved lysines 983 and 860 of adenylate cyclase toxin)
Variants: A140G (changed selectivity of acyltransferase for the 2 acetylation sites of adenylate cyclase toxin, a mixture of bi and monoacetylated toxins modified either at both Lys860 and Lys983 or only at Lys860 is generated); A140V (monoacetylation of adenylate cyclase toxin almost exclusively at Lys983); C67S (no effect on adenylate cyclase toxin activation); H33D (loss of adenlayte cyclase toxin acetylation activity); H33S (loss of adenlayte cyclase toxin acetylation activity); R141K (no effect on adenylate cyclase toxin activation); R141L (no effect on adenylate cyclase toxin activation); S30R (loss of adenlayte cyclase toxin acetylation activity); S30W (loss of adenlayte cyclase toxin acetylation activity); S68T (no effect on adenylate cyclase toxin activation)
Cloning: expression of wild-type CyaC acyltransferase and various mutants in Escherichia coli

Micchelli, C.A.; The, I.; Selva, E.; Mogila, V.; Perrimon, N. Rasp, a putative transmembrane acyltransferase, is required for Hedgehog signaling (2002), Development, 129, 843-851.
Organisms: Drosophila melanogaster
Cloning: cloning of rasp gene encoding a putative O-acyl transferase

Hiol, A.; Caron, J.M.; Smith, C.D.; Jones, T.L. Characterization and partial purification of protein fatty acyltransferase activity from rat liver (2003), Biochim. Biophys. Acta, 1635, 10-19.
Organisms: Rattus norvegicus
Protein: male CD strain rats
Natural substrates and products: acylation of proteins through the addition of palmitate to a cysteine residue is a common posttranslational modification for a variety of proteins
Substrates and products: the enzyme shows a preference for palmitate and to a lesser degree for other long-chain fatty acids, overview; RGS16 + palmitoyl-CoA <=> O-palmitoyl-RGS16 + CoA (RGS16 is the regulator of G protein signaling 16); tubulin Galphai + palmitoyl-CoA <=> O-palmitoyl-tubulin Galphai + CoA
Inhibitors (-): hydroxylamine
Specific activity: 2.4 µmol/min/mg (liver plasma membrane preparation); 228 µmol/min/mg (partially purified enzyme)
Localisation: plasma membrane
Source tissue: liver; the addition of different long-chain fatty acids to proteins is cell-type specific
pH optimum: 7.4 (assay at)
Temperature optimum: 30 °C (assay at)
Thermal stability: 95 °C (5 min, partial inactivation)
Stability: enzyme is inactivated by degrading or denaturaring agents, instable during final gel filtration purification step
Storage: -80°C, partially purified enzyme, 0.15% v/v Triton X-100, 150 mM KCl, 20 mM Tris-HCl, pH 7.4, 1 mM EGTA, 0.01 mg/ml leupeptin, at least 3 months without loss of activity
Purification: partial, 95fold from liver by preparation of plasma membrane fraction, solubilization with 0.15% Triton X-100, and sequential chromatography including affinity chromatography on a cerulin-based palmitoylation inhibitor ligand
Names used: Pat; PATI; protein fatty acyltransferase

Zou, C.; Ellis, B.M.; Smith, R.M.; Chen, B.B.; Zhao, Y.; Mallampalli, R.K. Acyl-CoA:lysophosphatidylcholine acyltransferase I (Lpcat1) catalyzes histone protein O-palmitoylation to regulate mRNA synthesis (2011), J. Biol. Chem., 286, 28019-28025.
Organisms: Mus musculus
Natural substrates and products: additional information; comment, then products: histone H4 protein is subject to palmitoylation catalyzed by Lpcat1 in a calcium-regulated manner. Cytosolic Lpcat1 shifts into the nucleus in lung epithelia in response to exogenous Ca2+. Nuclear Lpcat1 colocalizes with and binds to histone H4, where it catalyzes histone H4 palmitoylation. Residue Ser47 within histone H4 serves as a putative acceptor site, indicative of Lpcat1-mediated O-palmitoylation. Lpcat1 knock-down or expression of a histone H4 Ser47A mutant protein in cells decreases cellular mRNA synthesis (not stated)
Substrates and products: histone H4 protein is subject to palmitoylation catalyzed by Lpcat1 in a calcium-regulated manner. Cytosolic Lpcat1 shifts into the nucleus in lung epithelia in response to exogenous Ca2+. Nuclear Lpcat1 colocalizes with and binds to histone H4, where it catalyzes histone H4 palmitoylation. Residue Ser47 within histone H4 serves as a putative acceptor site, indicative of Lpcat1-mediated O-palmitoylation. Lpcat1 knock-down or expression of a histone H4 Ser47A mutant protein in cells decreases cellular mRNA synthesis; products: (not stated)
Function: physiological function histone H4 protein is subject to palmitoylation catalyzed by Lpcat1 in a calcium-regulated manner. Cytosolic Lpcat1 shifts into the nucleus in lung epithelia in response to exogenous Ca2+. Nuclear Lpcat1 colocalizes with and binds to histone H4, where it catalyzes histone H4 palmitoylation. Residue Ser47 within histone H4 serves as a putative acceptor site, indicative of Lpcat1-mediated O-palmitoylation. Lpcat1 knock-down or expression of a histone H4 Ser47A mutant protein in cells decrease cellular mRNA synthesis
Source tissue: lung; MLE-12 cell
Names used: LPCAT1

Mitchell, D.A.; Hamel, L.D.; Ishizuka, K.; Mitchell, G.; Schaefer, L.M.; Deschenes, R.J. The erf4 subunit of the yeast ras palmitoyl acyltransferase is required for stability of the acyl-erf2 intermediate and palmitoyl transfer to a ras2 substrate (2012), J. Biol. Chem., 287, 34337-34348.
Organisms: Saccharomyces cerevisiae
Protein: diverse strains
Natural substrates and products: palmitoyl-CoA + mucus glycoprotein <=> CoA + O-palmitoylglycoprotein (protein S-palmitoylation is a posttranslational modification in which a palmitoyl group is added to a protein via a thioester linkage on cysteine)
Substrates and products: palmitoyl-CoA + mucus glycoprotein <=> CoA + O-palmitoylglycoprotein (purified recombinant His6:Erf2-Erf4 complex)
Function: malfunction (in the absence of Erf4, the rate of hydrolysis of the active site palmitoyl thioester intermediate is increased, resulting in reduced palmitoyl transfer to a Ras2 substrate); Erf4 and the C-terminal 58 amino acids of Erf2 are required for Erf2 stability. Role of the quality control system in degrading Erf2 molecules that are not in complex with Erf4. The C-terminal 58-amino acid residues of Erf2 are necessary and sufficient for ubiquitin-dependent, ERAD-mediated clearance of DHHC PATs; physiological function (palmitoylation is a reversible modification involved in protein membrane targeting, receptor trafficking and signaling, vesicular biogenesis and trafficking, protein aggregation, and protein degradation. An example of the dynamic nature of this modification is the palmitoylation-depalmitoylation cycle that regulates the subcellular trafficking of Ras family GTPases. The Ras protein acyltransferase consists of a complex of Erf2-Erf4 in yeast cells. Both subunits Erf2 and Erf4 are required for PAT activity, one role of Erf4 is to regulate Erf2 stability through an ubiquitin-mediated pathway. Erf4 is required for the stable formation of the palmitoyl-Erf2 intermediate, the first step of palmitoyl transfer to protein substrates)
Localisation: endoplasmic reticulum (the Erf2-Erf4 complex localizes to the endoplasmic reticulum where it palmitoylates Ras. Role of the quality control system in degrading Erf2 molecules that are not in complex with Erf4)
Variants: construction of a fusion protein that places the 58 amino acids of Erf2 onto the C-terminus of Pfa4, another DHHC enzyme that resides in the endoplasmic reticulum membrane, the modification highly reduces the half-life of the engineered protein
pH optimum: 6.8 (assay at)
Temperature optimum: 30 °C (assay at)
Stability: Erf4 and the C-terminal 58 amino acids of Erf2 are required for Erf2 stability
Cloning: co-overexpression of His-tagged Erf2 with fused FLAG-tagged Erf4 in strain RJY1827, expression of FLAG-tagged Erf2 in strain RJY
Purification: recombinant His-tagged Erf2 with fused FLAG-tagged Erf4 from strain RJY1827, solubilization by 0.8% dodecylmaltoside and urea, and ultracentrifugation, purification by nickel affinity chromatography and desalting gel filtration, recombinant FLAG-tagged Erf2 by the same method
Names used: Pat; ras palmitoyl acyltransferase; Ras PAT

Baghel, A.S.; Tandon, R.; Gupta, G.; Kumar, A.; Sharma, R.K.; Aggarwal, N.; Kathuria, A.; Saini, N.K.; Bose, M.; Prasad, A.K.; Sharma, S.K.; Nath, M.; Parmar, V.S.; Raj, H.G. Characterization of protein acyltransferase function of recombinant purified GlnA1 from Mycobacterium tuberculosis: a moon lighting property (2011), Microbiol. Res., 166, 662-672.
Organisms: Mycobacterium tuberculosis
Protein: glnA1 gene, Rv2220
Natural substrates and products: glutathione-S-transferase + 7,8-diacetoxy-4-methylcoumarin -> ?; besides glutamine synthetase activity, recombinant glutamine synthetase, GlnA1, of Mycobacterium tuberculosis shows additional MTAase function. MTAase exhibits differential specificities to several acyloxycoumarins, and is also capable of transferring propionyl and butyryl groups from propoxy and butoxy derivatives of 4-methylcoumarin, detailed overview. MTAase fails to accept as substrates the compounds bearing acetoxy group on the lactone ring at C-3/C-4 position of coumarin
Substrates and products: glutathione-S-transferase + acetyl-CoA -> ?
Inhibitors (-): L-methionine-S-sulfoximine, a potent inhibitor of GlnA1, and a structural analogue of glutamate, fails to inhibit TAase activity of rGlnA1
KM: 0.1 mM for 7,8-diacetoxy-4-methylcoumarin (pH 6.5, 37°C, recombinant GlnA1); 0.188 mM for acetyl-CoA (pH 6.5, 37°C, recombinant GlnA1)
Function: active site of rGlnA1 for TAase activity, overview; physiological function (GlnA1 is a virulence determinant factor. The extracellular secretion of GlnA1 in large amounts is thought to play an important role in the biosynthesis of poly L-glutamate/glutamine cell wall)
Localisation: extracellular (secreted protein)
pH optimum: 6.5 (assay at)
Temperature optimum: 37 °C (assay at)
Cloning: gene glnA1 or Rv2220, DNA and amino acid sequence determination and analysis, expression in Escherichia coli
Names used: GlnA1; MTAase; protein acetyltransferase

Singh, P.; Ponnan, P.; Priya, N.; Tyagi, T.K.; Gaspari, M.; Krishnan, S.; Cuda, G.; Joshi, P.; Gambhir, J.K.; Sharma, S.K.; Prasad, A.K.; Saso, L.; Rastogi, R.C.; Parmar, V.S.; Raj, H.G. Protein acyltransferase function of purified calreticulin: the exclusive role of P-domain in mediating protein acylation utilizing acyloxycoumarins and acetyl CoA as the acyl group donors (2011), Protein Pept. Lett., 18, 507-517.
Organisms: Haemonchus contortus
Natural substrates and products: protein acyltransferase function of purified calreticulin. The rhCRTAase/P-domain also undergoes autoacylation by acyloxycoumarins. The isolated autoacylated rhCRTAase/P-domain in non-denatured form alone exhibits the ability to transfer acyl group to rGST indicating the stable intermediate nature of the acylated enzyme
Substrates and products: glutathione-S-transferase + 7,8-diacetoxy-4-methylcoumarin -> ?; glutathione-S-transferase + acetyl-CoA -> ? (recombinant Schistosoma japonicum glutathione S-transferase); P-domain catalyzed acetylation of rGST by 7,8-diacetoxy-4-methylcoumarin or acetyl-CoA results in the modification of several lysine residues, LC-MS/MS analysis. Residues Lys173 and Lys174 are present in the P-domain, and are responsible for binding of acyloxycoumarins and acetyl-CoA, they are probably part of the active site
Function: the P-domain of recombinant calreticulin, unlike its N- and C-domains, is endowed with CRTAase function
Localisation: endoplasmic reticulum
Names used: CRTAase